Kinetic measurements of one enzymatic reaction
Pseudomonas denitrificans: hydrogenobyrinic acid a,c-diamide synthase (glutamine-hydrolysing) (EC 6.3.5.9), cobB (P21632). Source: Purification and characterization of cobyrinic acid a,c-diamide synthase from Pseudomonas denitrificans (PMID 2172209).
  forward direction; cofactor Mg2+; recombinant; pH 7.6, 30 °C; Km((CN,aq)Cobyrinate) 0.00016 M, concentration(Mg2+) 0.005 M, concentration(ATP) 0.002 M, concentration(Glutamine) 0.002 M, Vmax 2.142e-07 mol s^-1 g^-1

Reaction: 2 ATP + 2 H2O + 2 Glutamine + (CN,aq)Cobyrinate <-> 2 ADP + 2 Phosphate + 2 Glutamate + (CN,aq)Cobyrinate a,c-diamide (SABIO-RK)
MetaNetX Reaction: MNXR172535